Organism: Mus musculus
Source: CORUM
Cell line: brain
Purification: coimmunoprecipitation
Reference: PMID 10545507

Subunits (4):
- Dmd (dystrophin, muscular dystrophy): Dystrophin
- Dtna (dystrobrevin alpha): Dystrobrevin alpha
- Snta1 (syntrophin, acidic 1): Alpha-1-syntrophin
- Dtnb (dystrobrevin, beta): Dystrobrevin beta

Complex: Dystrobrevin-syntrophin complex, brain-derived
The mouse dystrophin was described as Dp71, the authors differentiate between alpha-dystrobrevin 1 and alpha-dystrobrevin 2.Since the authors did not specify syntrophin, we used Snta1.
Functions: synaptic transmission; plasma membrane
